RHEA:24292: amino-acid N-acetyltransferase (part 1 of 2)

Enzyme classification: EC 2.3.1.1, amino-acid N-acetyltransferase
Equation: L-glutamate + acetyl-CoA = N-acetyl-L-glutamate + CoA + H(+)
Left side:
- L-glutamate [L-glutamate(1−)]: CHEBI:29985; formula C5H8NO4, charge -1; SMILES [NH3+][C@@H](CCC(=O)[O-])C(=O)[O-]
- acetyl-CoA [acetyl-CoA(4−)]: CHEBI:57288; formula C23H34N7O17P3S, charge -4; SMILES CC(=O)SCCNC(=O)CCNC(=O)[C@H](O)C(C)(C)COP(=O)([O-])OP(=O)([O-])OC[C@H]1O[C@@H](n2cnc3c(N)ncnc32)[C@H](O)[C@@H]1OP(=O)([O-])[O-]
Right side:
- N-acetyl-L-glutamate [N-acetyl-L-glutamate(2−)]: CHEBI:44337; formula C7H9NO5, charge -2; SMILES CC(=O)N[C@@H](CCC(=O)[O-])C(=O)[O-]
- CoA [coenzyme A(4−)]: CHEBI:57287; formula C21H32N7O16P3S, charge -4; SMILES CC(C)(COP(=O)([O-])OP(=O)([O-])OC[C@H]1O[C@@H](n2cnc3c(N)ncnc32)[C@H](O)[C@@H]1OP(=O)([O-])[O-])[C@@H](O)C(=O)NCCC(=O)NCCS
- H(+) [hydron]: CHEBI:15378; formula H, charge 1; SMILES [H+]
Reaction SMILES (left to right): [NH3+][C@@H](CCC(=O)[O-])C(=O)[O-].CC(=O)SCCNC(=O)CCNC(=O)[C@H](O)C(C)(C)COP(=O)([O-])OP(=O)([O-])OC[C@H]1O[C@@H](N2C=NC3=C2N=CN=C3N)[C@H](O)[C@@H]1OP(=O)([O-])[O-]>>CC(=O)N[C@@H](CCC(=O)[O-])C(=O)[O-].CC(C)(COP(=O)([O-])OP(=O)([O-])OC[C@H]1O[C@@H](N2C=NC3=C2N=CN=C3N)[C@H](O)[C@@H]1OP(=O)([O-])[O-])[C@@H](O)C(=O)NCCC(=O)NCCS.[H+]
Status: approved, chemically balanced.
Gene Ontology function: GO:0004042 L-glutamate N-acetyltransferase activity, acting on acetyl-CoA as donor
Cross-references: EcoCyc N-ACETYLTRANSFER-RXN; MetaCyc N-ACETYLTRANSFER-RXN; Reactome R-HSA-70542.6; KEGG R00259
Specific form of: an L-alpha-amino acid + acetyl-CoA = an N-acetyl-L-alpha-amino acid + CoA + H(+) (RHEA:83863)

Enzymes curated in Swiss-Prot (324 proteins, 267 organisms):
- Danio rerio (Zebrafish) (Brachydanio rerio): nags, N-acetylglutamate synthase, mitochondrial (E7FCP8; experimental; PMID:24465614)
- Escherichia coli (strain K12): argA, Amino-acid acetyltransferase (P0A6C5; experimental; PMID:16890)
- Geobacillus stearothermophilus (Bacillus stearothermophilus): argJ, Arginine biosynthesis bifunctional protein ArgJ (Q07908; experimental; PMID:10931207)
- Homo sapiens (Human): NAGS, N-acetylglutamate synthase, mitochondrial (Q8N159; experimental; PMID:12459178, PMID:23894642, PMID:7126172)
- Mus musculus (Mouse): Nags, N-acetylglutamate synthase, mitochondrial (Q8R4H7; experimental; PMID:12049647)
- Mycobacterium tuberculosis (strain ATCC 25618 / H37Rv): argA, Amino-acid acetyltransferase (O33289; experimental; PMID:15838030); argJ, Arginine biosynthesis bifunctional protein ArgJ (P9WPZ3; by sequence model)
- Saccharomyces cerevisiae (strain ATCC 204508 / S288c) (Baker's yeast): ARG2, Amino-acid acetyltransferase, mitochondrial (P40360; experimental; PMID:11553611, PMID:391804); ARG7, Arginine biosynthesis bifunctional protein ArgJ, mitochondrial (Q04728; by sequence model)
- Thermotoga neapolitana (strain ATCC 49049 / DSM 4359 / NBRC 107923 / NS-E): argJ, Arginine biosynthesis bifunctional protein ArgJ (Q9Z4S1; experimental; PMID:10931207)
- Acinetobacter baylyi (strain ATCC 33305 / BD413 / ADP1): argJ, Arginine biosynthesis bifunctional protein ArgJ (Q6FED8; by sequence model)
- Actinobacillus pleuropneumoniae serotype 3 (strain JL03): argA, Amino-acid acetyltransferase (B0BNY0; by sequence model)
- Actinobacillus pleuropneumoniae serotype 5b (strain L20): argA, Amino-acid acetyltransferase (A3N062; by sequence model)
- Actinobacillus pleuropneumoniae serotype 7 (strain AP76): argA, Amino-acid acetyltransferase (B3GXD3; by sequence model)
- Actinobacillus succinogenes (strain ATCC 55618 / DSM 22257 / CCUG 43843 / 130Z): argA, Amino-acid acetyltransferase (A6VMR4; by sequence model)
- Aeromonas hydrophila subsp. hydrophila (strain ATCC 7966 / DSM 30187 / BCRC 13018 / CCUG 14551 / JCM 1027 / KCTC 2358 / NCIMB 9240 / NCTC 8049): argA, Amino-acid acetyltransferase (A0KLC8; by sequence model)
- Aeromonas salmonicida (strain A449): argA, Amino-acid acetyltransferase (A4SNY1; by sequence model)
- Agrobacterium fabrum (strain C58 / ATCC 33970) (Agrobacterium tumefaciens (strain C58)): argJ, Arginine biosynthesis bifunctional protein ArgJ (Q8UA56; by sequence model)
- Ajellomyces capsulatus (strain G186AR / H82 / ATCC MYA-2454 / RMSCC 2432) (Darling's disease fungus) (Histoplasma capsulatum): HCBG_02095, Arginine biosynthesis bifunctional protein ArgJ, mitochondrial (C0NE02; by sequence model)
- Ajellomyces capsulatus (strain H143) (Darling's disease fungus) (Histoplasma capsulatum): HCDG_09319, Arginine biosynthesis bifunctional protein ArgJ, mitochondrial (C6HSY8; by sequence model)
- Ajellomyces dermatitidis (strain ER-3 / ATCC MYA-2586) (Blastomyces dermatitidis): BDCG_09234, Arginine biosynthesis bifunctional protein ArgJ, mitochondrial (C5GXZ4; by sequence model)
- Aliivibrio fischeri (strain ATCC 700601 / ES114) (Vibrio fischeri): argA, Amino-acid acetyltransferase (Q5E7B6; by sequence model)
- Aliivibrio fischeri (strain MJ11) (Vibrio fischeri): argA, Amino-acid acetyltransferase (B5FAS8; by sequence model)
- Aquifex aeolicus (strain VF5): argJ, Arginine biosynthesis bifunctional protein ArgJ (O67100; by sequence model)
- Arabidopsis thaliana (Mouse-ear cress): NAGS2, Probable amino-acid acetyltransferase NAGS2, chloroplastic (B5X4Z4); NAGS1, Probable amino-acid acetyltransferase NAGS1, chloroplastic (Q84JF4); At2g37500, Arginine biosynthesis bifunctional protein ArgJ, chloroplastic (Q9ZUR7; by sequence model)
- Archaeoglobus fulgidus (strain ATCC 49558 / DSM 4304 / JCM 9628 / NBRC 100126 / VC-16): argJ, Arginine biosynthesis bifunctional protein ArgJ (O29118; by sequence model)
- Aromatoleum aromaticum (strain DSM 19018 / LMG 30748 / EbN1) (Azoarcus sp. (strain EbN1)): argJ, Arginine biosynthesis bifunctional protein ArgJ (Q5P706; by sequence model)
- Arthroderma otae (strain ATCC MYA-4605 / CBS 113480) (Microsporum canis): MCYG_01725, Arginine biosynthesis bifunctional protein ArgJ, mitochondrial (C5FHS6; by sequence model)
- Aspergillus clavatus (strain ATCC 1007 / CBS 513.65 / DSM 816 / NCTC 3887 / NRRL 1 / QM 1276 / 107): arg2, Amino-acid acetyltransferase, mitochondrial (A1C6J2); ACLA_012400, Arginine biosynthesis bifunctional protein ArgJ, mitochondrial (A1CAP4; by sequence model)
- Aspergillus fischeri (strain ATCC 1020 / DSM 3700 / CBS 544.65 / FGSC A1164 / JCM 1740 / NRRL 181 / WB 181) (Neosartorya fischeri): NFIA_079180, Arginine biosynthesis bifunctional protein ArgJ, mitochondrial (A1DF20; by sequence model); arg2, Amino-acid acetyltransferase, mitochondrial (A1DH62)
- Aspergillus flavus (strain ATCC 200026 / FGSC A1120 / IAM 13836 / NRRL 3357 / JCM 12722 / SRRC 167): AFLA_061910, Arginine biosynthesis bifunctional protein ArgJ, mitochondrial (B8NEJ3; by sequence model); arg2, Amino-acid acetyltransferase, mitochondrial (B8NG97)
- Aspergillus fumigatus (strain ATCC MYA-4609 / CBS 101355 / FGSC A1100 / Af293) (Neosartorya fumigata): AFUA_5G08120, Arginine biosynthesis bifunctional protein ArgJ, mitochondrial (Q4WUE0; by sequence model); arg2, Amino-acid acetyltransferase, mitochondrial (Q4X122)
- Aspergillus fumigatus (strain CBS 144.89 / FGSC A1163 / CEA10) (Neosartorya fumigata): arg2, Amino-acid acetyltransferase, mitochondrial (B0XSH8); AFUB_055650, Arginine biosynthesis bifunctional protein ArgJ, mitochondrial (B0Y3W4; by sequence model)
- Aspergillus nidulans (strain FGSC A4 / ATCC 38163 / CBS 112.46 / NRRL 194 / M139) (Emericella nidulans): ornA, Arginine biosynthesis bifunctional protein ArgJ, mitochondrial (Q5AVF8; by sequence model); arg2, Amino-acid acetyltransferase, mitochondrial (Q5B0R3)
- Aspergillus niger (strain ATCC MYA-4892 / CBS 513.88 / FGSC A1513): arg2, Amino-acid acetyltransferase, mitochondrial (A2QGF0); An03g04330, Arginine biosynthesis bifunctional protein ArgJ, mitochondrial (A2QGS5; by sequence model)
- Aspergillus oryzae (strain ATCC 42149 / RIB 40) (Yellow koji mold): AO090701000729, Arginine biosynthesis bifunctional protein ArgJ, mitochondrial (Q2U7R8; by sequence model); arg2, Amino-acid acetyltransferase, mitochondrial (Q2UES9)
- Aspergillus terreus (strain NIH 2624 / FGSC A1156): ATEG_08315, Arginine biosynthesis bifunctional protein ArgJ, mitochondrial (Q0CDB9; by sequence model); arg2, Amino-acid acetyltransferase, mitochondrial (Q0CY06)
- Azotobacter vinelandii (strain DJ / ATCC BAA-1303): argA, Amino-acid acetyltransferase (C1DJG1; by sequence model)
- Bacillus amyloliquefaciens (Bacillus velezensis): argJ, Arginine biosynthesis bifunctional protein ArgJ (Q9ZJ14; by sequence model)
- Bacillus anthracis: argJ, Arginine biosynthesis bifunctional protein ArgJ (Q81M96; by sequence model)
- Bacillus cereus (strain ATCC 10987 / NRS 248): argJ, Arginine biosynthesis bifunctional protein ArgJ (P62057; by sequence model)
- Bacillus cereus (strain ATCC 14579 / DSM 31 / CCUG 7414 / JCM 2152 / NBRC 15305 / NCIMB 9373 / NCTC 2599 / NRRL B-3711): argJ, Arginine biosynthesis bifunctional protein ArgJ (Q818W0; by sequence model)
- Bacillus cereus (strain ZK / E33L): argJ, Arginine biosynthesis bifunctional protein ArgJ (Q635F1; by sequence model)
- Bacillus licheniformis (strain ATCC 14580 / DSM 13 / JCM 2505 / CCUG 7422 / NBRC 12200 / NCIMB 9375 / NCTC 10341 / NRRL NRS-1264 / Gibson 46): argJ, Arginine biosynthesis bifunctional protein ArgJ (Q65LE9; by sequence model)
- Bacillus subtilis (strain 168): argJ, Arginine biosynthesis bifunctional protein ArgJ (P36843; by sequence model)
- Bacillus thuringiensis subsp. konkukian (strain 97-27): argJ, Arginine biosynthesis bifunctional protein ArgJ (Q6HE29; by sequence model)
- Bartonella henselae (strain ATCC 49882 / DSM 28221 / CCUG 30454 / Houston 1) (Rochalimaea henselae): argJ, Arginine biosynthesis bifunctional protein ArgJ (Q6G5T6; by sequence model)
- Bartonella quintana (strain Toulouse) (Rochalimaea quintana): argJ, Arginine biosynthesis bifunctional protein ArgJ (Q6G0Q6; by sequence model)
- Bifidobacterium longum (strain NCC 2705): argJ, Arginine biosynthesis bifunctional protein ArgJ (Q8G5F0; by sequence model)
- Blastomyces gilchristii (strain SLH14081) (Blastomyces dermatitidis): BDBG_08504, Arginine biosynthesis bifunctional protein ArgJ, mitochondrial (C5K110; by sequence model)
- Bordetella bronchiseptica (strain ATCC BAA-588 / NCTC 13252 / RB50) (Alcaligenes bronchisepticus): argJ, Arginine biosynthesis bifunctional protein ArgJ (Q7WF54; by sequence model)
- Bordetella parapertussis (strain 12822 / ATCC BAA-587 / NCTC 13253): argJ, Arginine biosynthesis bifunctional protein ArgJ (Q7W3S6; by sequence model)
- Bordetella pertussis (strain Tohama I / ATCC BAA-589 / NCTC 13251): argJ, Arginine biosynthesis bifunctional protein ArgJ (Q7VSW3; by sequence model)
- Botrytis cinerea (strain B05.10) (Noble rot fungus) (Botryotinia fuckeliana): BC1G_06543, Arginine biosynthesis bifunctional protein ArgJ 1, mitochondrial (A6S146; by sequence model); BC1G_09566, Arginine biosynthesis bifunctional protein ArgJ 2, mitochondrial (A6S9T6; by sequence model); arg2, Amino-acid acetyltransferase, mitochondrial (A6SG85)
- Bradyrhizobium diazoefficiens (strain JCM 10833 / BCRC 13528 / IAM 13628 / NBRC 14792 / USDA 110): argJ, Arginine biosynthesis bifunctional protein ArgJ (P59610; by sequence model)
- Brucella abortus biovar 1 (strain 9-941): argJ, Arginine biosynthesis bifunctional protein ArgJ (Q57AV8; by sequence model)
- Brucella melitensis biotype 1 (strain ATCC 23456 / CCUG 17765 / NCTC 10094 / 16M): argJ, Arginine biosynthesis bifunctional protein ArgJ (Q8YJF9; by sequence model)
- Brucella suis biovar 1 (strain 1330): argJ, Arginine biosynthesis bifunctional protein ArgJ (Q8FYE2; by sequence model)
- Buchnera aphidicola subsp. Acyrthosiphon pisum (strain APS) (Acyrthosiphon pisum symbiotic bacterium): argA, Amino-acid acetyltransferase (O66143)
- Buchnera aphidicola subsp. Schizaphis graminum (strain Sg): argA, Amino-acid acetyltransferase (P59099)
- Burkholderia lata (strain ATCC 17760 / DSM 23089 / LMG 22485 / NCIMB 9086 / R18194 / 383): argJ, Arginine biosynthesis bifunctional protein ArgJ (Q39JW0; by sequence model)
- Burkholderia mallei (strain ATCC 23344): argJ, Arginine biosynthesis bifunctional protein ArgJ (Q62GT9; by sequence model)
- Burkholderia pseudomallei (strain 1710b): argJ, Arginine biosynthesis bifunctional protein ArgJ (Q3JNE9; by sequence model)
- Burkholderia pseudomallei (strain K96243): argJ, Arginine biosynthesis bifunctional protein ArgJ (Q63QK7; by sequence model)
- Caldanaerobacter subterraneus subsp. tengcongensis (strain DSM 15242 / JCM 11007 / NBRC 100824 / MB4) (Thermoanaerobacter tengcongensis): argJ, Arginine biosynthesis bifunctional protein ArgJ (Q8R7B9; by sequence model)
- Candida albicans (strain SC5314 / ATCC MYA-2876) (Yeast): ARG2, Amino-acid acetyltransferase, mitochondrial (Q59MB6); ECM42, Arginine biosynthesis bifunctional protein ArgJ, mitochondrial (Q5AH38; by sequence model)
- Candida albicans (strain WO-1) (Yeast): CAWG_05565, Arginine biosynthesis bifunctional protein ArgJ, mitochondrial (C4YTS0; by sequence model)
- Candida dubliniensis (strain CD36 / ATCC MYA-646 / CBS 7987 / NCPF 3949 / NRRL Y-17841) (Yeast): ARG2, Amino-acid acetyltransferase, mitochondrial (B9W7S3); CD36_71970, Arginine biosynthesis bifunctional protein ArgJ, mitochondrial (B9WK98; by sequence model)
- Candida glabrata (strain ATCC 2001 / BCRC 20586 / JCM 3761 / NBRC 0622 / NRRL Y-65 / CBS 138) (Yeast) (Nakaseomyces glabratus): ARG2, Amino-acid acetyltransferase, mitochondrial (Q6FS75); CAGL0F06501g, Arginine biosynthesis bifunctional protein ArgJ, mitochondrial (Q6FU44; by sequence model)
- Candida tropicalis (strain ATCC MYA-3404 / T1) (Yeast): CTRG_05048, Arginine biosynthesis bifunctional protein ArgJ, mitochondrial (C5MG55; by sequence model)
- Carboxydothermus hydrogenoformans (strain ATCC BAA-161 / DSM 6008 / Z-2901): argJ, Arginine biosynthesis bifunctional protein ArgJ (Q3A9W1; by sequence model)
- Caulobacter vibrioides (strain ATCC 19089 / CIP 103742 / CB 15) (Caulobacter crescentus): argJ, Arginine biosynthesis bifunctional protein ArgJ (Q9A3Y4; by sequence model)
- Chaetomium globosum (strain ATCC 6205 / CBS 148.51 / DSM 1962 / NBRC 6347 / NRRL 1970) (Soil fungus): CHGG_02627, Arginine biosynthesis bifunctional protein ArgJ, mitochondrial (Q2HAX7; by sequence model)
- Chlorobaculum tepidum (strain ATCC 49652 / DSM 12025 / NBRC 103806 / TLS) (Chlorobium tepidum): argJ, Arginine biosynthesis bifunctional protein ArgJ (P59611; by sequence model)
- Chlorobium chlorochromatii (strain CaD3): argJ, Arginine biosynthesis bifunctional protein ArgJ (Q3ASI6; by sequence model)
- Chromobacterium violaceum (strain ATCC 12472 / DSM 30191 / JCM 1249 / CCUG 213 / NBRC 12614 / NCIMB 9131 / NCTC 9757 / MK): argJ, Arginine biosynthesis bifunctional protein ArgJ (Q7P0T8; by sequence model)
- Citrullus lanatus (Watermelon) (Citrullus vulgaris): Arginine biosynthesis bifunctional protein ArgJ, chloroplastic (Q3C251; by sequence model)
- Clavispora lusitaniae (strain ATCC 42720) (Yeast) (Candida lusitaniae): CLUG_03318, Arginine biosynthesis bifunctional protein ArgJ, mitochondrial (C4Y584; by sequence model)
- Clostridium acetobutylicum (strain ATCC 824 / DSM 792 / JCM 1419 / IAM 19013 / LMG 5710 / NBRC 13948 / NRRL B-527 / VKM B-1787 / 2291 / W): argJ2, Arginine biosynthesis bifunctional protein ArgJ 2 (Q97ET6; by sequence model); argJ1, Arginine biosynthesis bifunctional protein ArgJ 1 (Q97GH6; by sequence model)
- Coccidioides immitis (strain RS) (Valley fever fungus): ARG2, Amino-acid acetyltransferase, mitochondrial (Q1DNE1)
- Coccidioides posadasii (strain C735) (Valley fever fungus): CPC735_027380, Arginine biosynthesis bifunctional protein ArgJ, mitochondrial (C5P7K2; by sequence model)
- Colwellia psychrerythraea (strain 34H / ATCC BAA-681) (Vibrio psychroerythus): argJ, Arginine biosynthesis bifunctional protein ArgJ (Q486G0; by sequence model)
- Coprinopsis cinerea (strain Okayama-7 / 130 / ATCC MYA-4618 / FGSC 9003) (Inky cap fungus) (Hormographiella aspergillata): ARG2, Amino-acid acetyltransferase, mitochondrial (A8N2M6); CC1G_08401, Arginine biosynthesis bifunctional protein ArgJ, mitochondrial (A8NAN2; by sequence model)
- Corynebacterium diphtheriae (strain ATCC 700971 / NCTC 13129 / Biotype gravis): argJ, Arginine biosynthesis bifunctional protein ArgJ (P62059; by sequence model)
- Corynebacterium efficiens (strain DSM 44549 / YS-314 / AJ 12310 / JCM 11189 / NBRC 100395): argJ, Arginine biosynthesis bifunctional protein ArgJ (Q8FTN4; by sequence model)
- Corynebacterium glutamicum (Brevibacterium saccharolyticum): argJ, Arginine biosynthesis bifunctional protein ArgJ (P62058; by sequence model)
- Corynebacterium glutamicum (strain ATCC 13032 / DSM 20300 / JCM 1318 / BCRC 11384 / CCUG 27702 / LMG 3730 / NBRC 12168 / NCIMB 10025 / NRRL B-2784 / 534): argJ, Arginine biosynthesis bifunctional protein ArgJ (Q59280; by sequence model)
- Corynebacterium jeikeium (strain K411): argJ, Arginine biosynthesis bifunctional protein ArgJ (Q4JW03; by sequence model)
- Cryptococcus deneoformans (strain B-3501A) (Cryptococcus neoformans var. neoformans serotype D): ARG2, Amino-acid acetyltransferase, mitochondrial (P0CM19); CNBD2760, Arginine biosynthesis bifunctional protein ArgJ, mitochondrial (P0CM21; by sequence model)
- Cryptococcus deneoformans (strain JEC21 / ATCC MYA-565) (Cryptococcus neoformans var. neoformans serotype D): ARG2, Amino-acid acetyltransferase, mitochondrial (P0CM18); CND03570, Arginine biosynthesis bifunctional protein ArgJ, mitochondrial (P0CM20; by sequence model)
- Cupriavidus pinatubonensis (strain JMP 134 / LMG 1197) (Cupriavidus necator (strain JMP 134)): argJ, Arginine biosynthesis bifunctional protein ArgJ (Q46X04; by sequence model)
- Debaryomyces hansenii (strain ATCC 36239 / CBS 767 / BCRC 21394 / JCM 1990 / NBRC 0083 / IGC 2968) (Yeast) (Torulaspora hansenii): DEHA2F19382g, Arginine biosynthesis bifunctional protein ArgJ, mitochondrial (Q6BKT4; by sequence model); ARG2, Amino-acid acetyltransferase, mitochondrial (Q6BZ43)
- Dechloromonas aromatica (strain RCB): argJ, Arginine biosynthesis bifunctional protein ArgJ (Q47AB5; by sequence model)
- Dehalococcoides mccartyi (strain ATCC BAA-2266 / KCTC 15142 / 195) (Dehalococcoides ethenogenes (strain 195)): argJ, Arginine biosynthesis bifunctional protein ArgJ (Q3Z731; by sequence model)
- Dehalococcoides mccartyi (strain CBDB1): argJ, Arginine biosynthesis bifunctional protein ArgJ (Q3ZYG4; by sequence model)
- Deinococcus radiodurans (strain ATCC 13939 / DSM 20539 / JCM 16871 / CCUG 27074 / LMG 4051 / NBRC 15346 / NCIMB 9279 / VKM B-1422 / R1): argJ, Arginine biosynthesis bifunctional protein ArgJ (Q9RTQ2; by sequence model)
- Desulfotalea psychrophila (strain LSv54 / DSM 12343): argJ, Arginine biosynthesis bifunctional protein ArgJ (Q6AJL0; by sequence model)
- Dictyostelium discoideum (Social amoeba): argJ, Arginine biosynthesis bifunctional protein ArgJ, mitochondrial (Q54DY1; by sequence model)
- Ectopseudomonas mendocina (strain ymp) (Pseudomonas mendocina): argA, Amino-acid acetyltransferase (A4XP61; by sequence model)
- Edwardsiella ictaluri (strain 93-146): argA, Amino-acid acetyltransferase (C5BH95; by sequence model)
- Enterobacter sp. (strain 638): argA, Amino-acid acetyltransferase (A4WDZ5; by sequence model)
- Eremothecium gossypii (strain ATCC 10895 / CBS 109.51 / FGSC 9923 / NRRL Y-1056) (Yeast) (Ashbya gossypii): ADR138C, Arginine biosynthesis bifunctional protein ArgJ, mitochondrial (Q759Y5; by sequence model); ARG2, Amino-acid acetyltransferase, mitochondrial (Q75A07)
- Escherichia coli O157:H7: argA, Amino-acid acetyltransferase (P0A6C7)
- Escherichia coli O6:H1 (strain CFT073 / ATCC 700928 / UPEC): argA, Amino-acid acetyltransferase (P0A6C6)
- Escherichia fergusonii (strain ATCC 35469 / DSM 13698 / CCUG 18766 / IAM 14443 / JCM 21226 / LMG 7866 / NBRC 102419 / NCTC 12128 / CDC 0568-73): argA, Amino-acid acetyltransferase (B7LW98; by sequence model)
- Fusarium vanettenii (strain ATCC MYA-4622 / CBS 123669 / FGSC 9596 / NRRL 45880 / 77-13-4) (Fusarium solani subsp. pisi): NECHADRAFT_96275, Arginine biosynthesis bifunctional protein ArgJ, mitochondrial (C7YUB3; by sequence model)
- Geobacillus kaustophilus (strain HTA426): argJ, Arginine biosynthesis bifunctional protein ArgJ (Q5L1V4; by sequence model)
- Geobacter sulfurreducens (strain ATCC 51573 / DSM 12127 / PCA): argJ, Arginine biosynthesis bifunctional protein ArgJ (P62061; by sequence model)
- Gloeobacter violaceus (strain ATCC 29082 / PCC 7421): argJ, Arginine biosynthesis bifunctional protein ArgJ (Q7NE46; by sequence model)
- Gluconobacter oxydans (strain 621H) (Gluconobacter suboxydans): argJ, Arginine biosynthesis bifunctional protein ArgJ (Q5FQD0; by sequence model)
- Haemophilus ducreyi (strain 35000HP / ATCC 700724): argA, Amino-acid acetyltransferase (Q7VLN8; by sequence model)
- Halalkalibacterium halodurans (strain ATCC BAA-125 / DSM 18197 / FERM 7344 / JCM 9153 / C-125) (Bacillus halodurans): argJ, Arginine biosynthesis bifunctional protein ArgJ (Q9K8V3; by sequence model)
- Helicobacter hepaticus (strain ATCC 51449 / 3B1): argJ, Arginine biosynthesis bifunctional protein ArgJ (Q93EJ3; by sequence model)
- Heterostelium pallidum (strain ATCC 26659 / Pp 5 / PN500) (Cellular slime mold) (Polysphondylium pallidum): PPL_00785, Arginine biosynthesis bifunctional protein ArgJ, mitochondrial (D3AXF4; by sequence model)
- Histoplasma mississippiense (Darling's disease fungus): HCAG_02997, Arginine biosynthesis bifunctional protein ArgJ, mitochondrial (A6R040; by sequence model); ARG2, Amino-acid acetyltransferase, mitochondrial (A6RBX7)
- Kluyveromyces lactis (strain ATCC 8585 / CBS 2359 / DSM 70799 / NBRC 1267 / NRRL Y-1140 / WM37) (Yeast) (Candida sphaerica): KLLA0F26268g, Arginine biosynthesis bifunctional protein ArgJ, mitochondrial (Q6CII9; by sequence model); ARG2, Amino-acid acetyltransferase, mitochondrial (Q6CRT7)
- Komagataella pastoris (Yeast) (Pichia pastoris): ARG2, Amino-acid acetyltransferase, mitochondrial (Q595W7)
- Komagataella phaffii (strain GS115 / ATCC 20864) (Yeast) (Pichia pastoris): PAS_chr3_0176, Arginine biosynthesis bifunctional protein ArgJ, mitochondrial (C4R3R8; by sequence model)
- Laccaria bicolor (strain S238N-H82 / ATCC MYA-4686) (Bicoloured deceiver) (Laccaria laccata var. bicolor): ARG2, Amino-acid acetyltransferase, mitochondrial (B0CR45); LACBIDRAFT_324786, Arginine biosynthesis bifunctional protein ArgJ, mitochondrial (B0D316; by sequence model)
- Lachancea thermotolerans (strain ATCC 56472 / CBS 6340 / NRRL Y-8284) (Yeast) (Kluyveromyces thermotolerans): KLTH0B04488g, Arginine biosynthesis bifunctional protein ArgJ, mitochondrial (C5DCN3; by sequence model)
- Lactiplantibacillus plantarum (strain ATCC BAA-793 / NCIMB 8826 / WCFS1) (Lactobacillus plantarum): argJ, Arginine biosynthesis bifunctional protein ArgJ (O08319; by sequence model)
- Lactococcus lactis subsp. lactis (strain IL1403) (Streptococcus lactis): argJ, Arginine biosynthesis bifunctional protein ArgJ (Q9CHD4; by sequence model)
- Leptospira interrogans serogroup Icterohaemorrhagiae serovar Lai (strain 56601): argJ, Arginine biosynthesis bifunctional protein ArgJ (Q8EYV8; by sequence model)
- Leptospira interrogans serogroup Icterohaemorrhagiae serovar copenhageni (strain Fiocruz L1-130): argJ, Arginine biosynthesis bifunctional protein ArgJ (P62062; by sequence model)
- Listeria innocua serovar 6a (strain ATCC BAA-680 / CLIP 11262): argJ, Arginine biosynthesis bifunctional protein ArgJ (Q92BB8; by sequence model)
- Listeria monocytogenes serotype 4b (strain F2365): argJ, Arginine biosynthesis bifunctional protein ArgJ (Q71Z77; by sequence model)
- Listeria monocytogenes serovar 1/2a (strain ATCC BAA-679 / EGD-e): argJ, Arginine biosynthesis bifunctional protein ArgJ (Q8Y6U2; by sequence model)
- Lodderomyces elongisporus (strain ATCC 11503 / CBS 2605 / JCM 1781 / NBRC 1676 / NRRL YB-4239) (Yeast) (Saccharomyces elongisporus): ARG2, Amino-acid acetyltransferase, mitochondrial (A5DWN5); LELG_05508, Arginine biosynthesis bifunctional protein ArgJ, mitochondrial (A5E7B9; by sequence model)
- Malassezia globosa (strain ATCC MYA-4612 / CBS 7966) (Dandruff-associated fungus): MGL_3505, Arginine biosynthesis bifunctional protein ArgJ, mitochondrial (A8Q9M0; by sequence model)
- Mannheimia succiniciproducens (strain KCTC 0769BP / MBEL55E): argA, Amino-acid acetyltransferase (Q65UJ9; by sequence model)
